Organism: Homo sapiens
Type: enzyme
EC: 3.1.3.16
General function: Involved in catalytic activity
Domains: PP2C (PF00481)

Reactions
A phosphoprotein + Water = a protein + Phosphate (experimental data)

Associated metabolites
Phosphate; Water

Gene Ontology
Biological process: protein dephosphorylation
Function: catalytic activity
Molecular function: protein serine/threonine phosphatase activity

References
PMID 14702039, PMID 15489334, PMID 16710414, PMID 18669648, PMID 17974005

Protein: Protein phosphatase 1J (gene PPM1J, UniProt Q5JR12, HMDBP08925, locus 1p13.2); also called PP2C-zeta, Protein phosphatase 2C isoform zeta